Therapeutic targets of the Wnt signaling pathway
Wnt signaling in bone formation and its therapeutic potential for bone diseases. Jeong Hwan Kim, et al. Ther Adv Musculoskelet Dis. 2013 Feb;5(1):13-31. PMC3582304, F2

Potential therapeutic targets of the Wnt signaling pathway. In the presence of sclerostin or dickkopf (Dkk) proteins, the ligands cannot bind their receptors to activate the Wnt signaling. The inhibitory effects of sclerostin and Dkk proteins can be neutralized by their respective antibodies, thus activating the Wnt signaling pathway downstream. Secreted Frizzled-related proteins (SFRPs) and Wif inhibit the Wnt signaling by binding the Wnt ligands, but SFRP inhibitors such as diphenylsulfonyl sulfonamide can inhibit SFRPs from binding the Wnt ligands. Glycogen synthase kinase 3β (GSK3β) normally targets β catenin for degradation by phosphorylation. However, lithium or other pharmacological GSK3β-inhibiting compounds can inhibit the GSK3β activity, thus allowing β catenin to accumulate in the cytoplasm and the nucleus expressing the target genes. Chibby (Cby) is an endogenous antagonist, which interrupts the binding of β catenin to transcriptional factors T-cell factor (Tcf)/lymphoid enhancer-binding factor (Lef-1).

Possible Homo sapiens genes, matched automatically to the figure's text: LRP6, LRP5, APC, GSK3B, CTNNB1
